EPO signaling pathway
Signed pathway graph from NCI-PID. Organism: Homo sapiens.
Genes (33): BCL2, BCL2L1, BTK, CBL, CRKL, EPO, EPOR, GAB1, GRB2, HRAS, INPP5D, IRS2, JAK2, LYN, MAPK14, MAPK8, NFKB1, PIK3R1, PLCG1, PLCG2, PTPN11, PTPN6, RAP1A, RAPGEF1, SH2B3, SHC1, SOCS3, SOS1, STAT1, TEC, TRPC2, TRPC6, VAV2

- GTP activates or gives rise to (+) GDP; HRAS
- PIP3 activates or gives rise to (+) DAG; IP3
- EPO/EPOR is a complex of EPOR, EPO
- EPO/EPOR activates or gives rise to (+) EPO/EPOR (dimer)
- EPO/EPOR (dimer) activates or gives rise to (+) LYN; EPO/EPOR (dimer)/LYN
- LYN activates or gives rise to (+) LYN; EPO/EPOR (dimer)/LYN
- EPO/EPOR (dimer)/LYN activates or gives rise to (+) STAT1; PLCG1; STAT5; MAPK14; MAPK8; NFKB1
- MAPK8 promotes (+) cell proliferation (process)
- MAPK14 promotes (+) cell proliferation (process)
- EPO/EPOR (dimer)/JAK2/SOCS3 is a complex of SOCS3, EPO/EPOR (dimer), JAK2
- EPO/EPOR (dimer)/SOCS3 is a complex of EPO/EPOR (dimer), SOCS3
- LYN/PLCgamma2 is a complex of PLCG2, LYN
- TRPC6 promotes (+) elevation of cytosolic calcium ion concentration (process)
- EPO/EPOR (dimer)/JAK2 is a complex of SH2B3, PTPN6, SOCS3, EPO/EPOR (dimer), JAK2
- EPO/EPOR (dimer)/JAK2 activates or gives rise to (+) RAP1A; GAB1; CBL; VAV2; SHC/GRB2/SOS1; STAT1; TEC; CRKL; PLCG1; STAT5; PTPN6; IRS2; BTK
- EPO/EPOR (dimer)/JAK2 promotes (+) elevation of cytosolic calcium ion concentration (process)
- PI3K regualtory subunit polypeptide 1/IRS2/SHIP is a complex of SHIP, PIK3R1, IRS2
- STAT5 (dimer) is a complex of STAT5
- STAT5 (dimer) activates or gives rise to (+) STAT5 (dimer)
- STAT5 (dimer) activates transcription of (+) BCL2L1; BCL2
- PLCG1 activates or gives rise to (+) IP3
- IP3 activates or gives rise to (+) IP3 Receptors
- EPOR/TRPC2/IP3 Receptors is a complex of IP3 Receptors, TRPC2, EPOR
- EPOR/TRPC2/IP3 Receptors promotes (+) elevation of cytosolic calcium ion concentration (process)
- STAT1 (dimer) is a complex of STAT1
- STAT1 (dimer) activates or gives rise to (+) STAT1 (dimer)
- STAT1 (dimer) activates transcription of (+) BCL2; BCL2L1
- SHC/GRB2/SOS1 activates or gives rise to (+) HRAS
- TEC/VAV2 is a complex of VAV2, TEC
- TEC/VAV2/GRB2 is a complex of GRB2, TEC/VAV2
- CRKL/CBL/C3G is a complex of RAPGEF1, CBL, CRKL
- GAB1/SHC/GRB2/SOS1 is a complex of SHC/GRB2/SOS1, GAB1
- GAB1/SHC/GRB2/SOS1 activates or gives rise to (+) HRAS
- HRAS activates or gives rise to (+) GDP
- GAB1/SHIP/PIK3R1/SHP2/SHC is a complex of SHC1, SHP2, PIK3R1, SHIP, GAB1
- RAP1A promotes (+) beta-integrin mediated adhesion (process)